MPP4 (membrane protein, palmitoylated 4 (MAGUK p55 subfamily member 4))
Signalling relations curated in SPIKE. Organism: Homo sapiens.

- Interacts with: FASLG [PMID 19807924]